acetyl-[citrate lyase ACP] (cpd42515) in ModelSEED biochemistry

Formed in:
- S-acetylphosphopantotheine + holo-[citrate lyase ACP] <=> Phosphopantetheine + acetyl-[citrate lyase ACP] (rxn49346)
- ATP + Acetate + holo-[citrate lyase ACP] <=> PPi + AMP + acetyl-[citrate lyase ACP] (rxn49573)
Consumed in:
- H2O + acetyl-[citrate lyase ACP] <=> Acetate + H+ + holo-[citrate lyase ACP] (rxn48850)